Transcription factor: PLN (phospholamban)
Species: Homo sapiens
Database: OmniPath curated transcription factor targets

Targets, with the resources that list them (1):
- DDX25 (DEAD-box helicase 25): KEGG
